Rnf144b: innate immunity interactions
Curated in InnateDB. Organism: Mus musculus.

- Rnf144b interacts with Irf8 (physical association; Rnf144b dna). chromatin immunoprecipitation array, macrophage, ascites, PMID 21731497